acipimox
Homo sapiens, Comparative Toxicogenomics Database, MeSH C027696

Acipimox results in increased expression of mRNA:
- ACADM, ATP5F1C, CD36, MT-CO1, MT-CO2, CS, CYCS, DLST, FOXO1, IDH3A, LDHB, MFN2, NDUFA2, PDP2, PDPR, PPARA, PPARGC1A, SLC16A3, SOD2, SOD3, TFAM, TNNT1, UCP2, UQCRBP1, UQCRH, UQCRHL (PMID 25352640)

Acipimox results in decreased expression of mRNA:
- D2HGDH, IDH3B, L2HGDH, MT-ND6, NDUFA1, NDUFB1, NDUFV1, OGDH, PDK1, SUCLG2, UCP3 (PMID 25352640)

Acipimox results in increased expression of protein:
- MT-CO1, HSPD1 (PMID 25352640)

Acipimox affects the susceptibility to protein:
- GHRH (PMID 8923850)

Acipimox results in decreased expression of protein:
- INS (PMID 8923850)

Interactions in context:
- [Albuterol co-treated with acipimox] results in decreased expression of UCP3 mRNA (PMID 12824081)

Effects on cell and tissue processes:
- [acipimox results in increased positive regulation of cellular respiration] which results in increased aerobic respiration, in Muscle, Skeletal (PMID 25352640)
- acipimox inhibits the reaction [[Dietary Fats co-treated with Epinephrine] results in increased lipid catabolic process], in Plasma (PMID 8228631)
- acipimox results in decreased lipid catabolic process, in Plasma (PMID 1655332)
- acipimox results in decreased lipid catabolic process (PMID 8923850)
- acipimox results in decreased lipid catabolic process, in Tissues (PMID 10408861)
- acipimox results in decreased membrane lipid catabolic process, in Plasma (PMID 1655332)
- acipimox results in increased positive regulation of cellular respiration, in Muscle, Skeletal (PMID 25352640)
- acipimox results in decreased positive regulation of glucose import, in Tissues (PMID 25352640)
- [acipimox results in decreased positive regulation of glucose import] which results in increased abundance of Blood Glucose, in Blood (PMID 25352640)
- acipimox results in increased positive regulation of lipid storage, in Muscle, Skeletal (PMID 25352640)
- acipimox affects regulation of ATP metabolic process, in Muscle, Skeletal (PMID 25352640)
- [acipimox affects regulation of ATP metabolic process] which results in increased abundance of Adenosine Triphosphate, in Muscle, Skeletal (PMID 25352640)
- acipimox affects regulation of lipid metabolic process, in Tissues (PMID 25352640)
- [acipimox affects regulation of lipid metabolic process] which results in increased abundance of Fatty Acids, Nonesterified, in Blood (PMID 25352640)
